Pathway figure: Recent Advances in the Delivery of Bone Morphogenetic Proteins for Targeting Glioma: An Updated Review
Paper: Recent Advances in the Delivery of Bone Morphogenetic Proteins for Targeting Glioma: An Updated Review. Huan Bao, et al. Int J Nanomedicine. 2025;20(NA). PMC12136072, F3
Possible Homo sapiens genes, matched automatically to the figure's text: NOTCH1, NOTCH4, NOTCH2, NOTCH3, SHH, SMO, PTCH1, SMAD5, SMAD1, GLI3, GLI2, STAT3, TNFAIP3, BMI1, 100187907

Caption: BMP Signalling Pathways in Glioma Cells
